The Itraconazole/DMSO Pore-forming Complex (It/DM-P) Family (TC 1.D.141)
============================================================

Transporter Classification Database family. Class 1: Channels/Pores; subclass 1.D: Non-Ribosomally Synthesized Channels.

The Itraconazole/DMSO Pore-forming Complex (It/DM-P) Family Itraconazole is a triazole drug widely used in the treatment of fungal infections. Itraconazole has pore-stabilizing effect in the presence of low concentrations of the organic solvent, dimethyl sulfoxide (DMSO). Itraconazole and DMSO facilitate pore formation by different mechanisms. Whereas itraconazole predominantly aids the formation of a partial defect with a locally thinned membrane, DMSO mainly stabilizes a transmembrane water needle by shielding it from the hydrophobic core. The two mechanisms act cooperatively upon adding both itraconazole and DMSO to the membrane (Kasparyan et al. 2020).